Reaction: dTDP-L-oleandrose + Avermectin A2b monosaccharide = Avermectin A2b + dTDP + 3 H(+)
Mass and charge balanced.
Compounds:
- dTDP-L-oleandrose (MNXM1082; chebi:29732), C17H28N2O14P2, charge 0, SMILES CO[C@H]1C[C@@H](OP(=O)(O)OP(=O)(O)OC[C@H]2O[C@@H](N3C=C(C)C(=O)NC3=O)C[C@@H]2O)O[C@@H](C)[C@@H]1O
- Avermectin A2b monosaccharide (MNXM1370813; seedM:cpd08755), C41H62O12, charge 0, SMILES CO[C@H]1C[C@H](O[C@@H]2/C(C)=C/C[C@@H]3C[C@@H](C[C@]4(C[C@H](O)[C@H](C)[C@@H](C(C)C)O4)O3)OC(=O)[C@@H]3C=C(C)[C@@H](OC)[C@H]4OC/C(=C/C=C/[C@@H]2C)[C@]43O)O[C@@H](C)[C@@H]1O
- Avermectin A2b (MNXM1363743; seedM:cpd08757), C48H74O15, charge 0, SMILES CO[C@H]1C[C@H](O[C@H]2[C@H](C)O[C@@H](O[C@@H]3/C(C)=C/C[C@@H]4C[C@@H](C[C@]5(C[C@H](O)[C@H](C)[C@@H](C(C)C)O5)O4)OC(=O)[C@@H]4C=C(C)[C@@H](OC)[C@H]5OC/C(=C/C=C/[C@@H]3C)[C@]54O)C[C@@H]2OC)O[C@@H](C)[C@@H]1O
- dTDP (MNXM152; chebi:58369), C10H13N2O11P2, charge -3, SMILES CC1=CN([C@H]2C[C@H](O)[C@@H](COP(=O)([O-])OP(=O)([O-])[O-])O2)C(=O)NC1=O
- H(+) (MNXM1; mnx:PROTON), H, charge 1, SMILES [H+]

The same reaction in each source database:
- ModelSEED: dTDP-L-oleandrose + Avermectin A2b monosaccharide = dTDP + Avermectin A2b

Names: R06495
EC numbers: 2.4.1.-
Source identifiers: ModelSEED rxn04356
MetaNetX MNXR195922
